MNXR180594: JM_Cre_739

Reaction: GTP [side 1] + ADP [side 2] = GTP [side 2] + ADP [side 1]
Mass and charge balanced. Transport between compartments.
Compounds:
- GTP (MNXM1103553; chebi:37565), C10H12N5O14P3, charge -4, SMILES NC1=NC2=C(N=CN2[C@@H]2O[C@H](COP(=O)([O-])OP(=O)([O-])OP(=O)([O-])[O-])[C@@H](O)[C@H]2O)C(=O)N1
- ADP (MNXM40333; chebi:456216), C10H12N5O10P2, charge -3, SMILES NC1=NC=NC2=C1N=CN2[C@@H]1O[C@H](COP(=O)([O-])OP(=O)([O-])[O-])[C@@H](O)[C@H]1O

The same reaction in each source database:
- ModelSEED rxn34161 (JM_Cre_739): ADP [inside] + GTP [outside] = ADP [outside] + GTP [inside]
- ModelSEED rxn34162 (JM_Cre_741): ADP [inside] + GTP [outside] = ADP [outside] + GTP [inside]
